Organism: Homo sapiens
Source: CancerGeneCensus, translocation partner

Members (12):
- ATIC, BIRC6, CARS1, EML4, MSN, MYH9, RANBP2, RNF213, SOS1, STRN, TPM4, WDCP

Category: ALK